MNXR162605: RXN-12540

Reaction: Fe(2+) + H2O2 = Fe(3+) + 2 H2O
Not balanced or not checked.
Compounds:
- Fe(2+) (MNXM1370983; chebi:29033), Fe, charge 2, SMILES [Fe+2]
- H2O2 (MNXM732620; chebi:16240), H2O2, charge 0, SMILES [H]OO[H]
- Fe(3+) (MNXM1370984; chebi:29034), Fe, charge 3, SMILES [Fe+3]
- H2O (WATER; mnx:WATER), H2O, charge 0, SMILES [H]O[H]

The same reaction in each source database:
- BiGG ROSFE (RXN-12540): Iron (Fe3+) + H2O H2O + Hydroxide ion HO = Fe2+ mitochondria + H+ + Hydrogen peroxide
